IFNL3
Type: protein
Organism: Homo sapiens
Identifier: Q8IZI9
Protein name: Interferon lambda-3

Targets:
1. IFNL3 up-regulates IFNLR1 by binding. PMID 12469119
2. IFNL3 up-regulates IL10RB by binding. PMID 12469119